isochorismoyl-L-glutamate = N-pyruvoyl-L-glutamate + salicylate
Rhea reaction RHEA:77087

Participants:
- isochorismoyl-L-glutamate [isochorismoyl-L-glutamate(3−)]: CHEBI:195519; formula C15H14NO9, charge -3; SMILES C=C(O[C@H]1C=CC=C(C(=O)[O-])[C@@H]1O)C(=O)N[C@@H](CCC(=O)[O-])C(=O)[O-]
- N-pyruvoyl-L-glutamate: CHEBI:195520; formula C8H9NO6, charge -2; SMILES CC(=O)C(=O)N[C@@H](CCC(=O)[O-])C(=O)[O-]
- salicylate: CHEBI:30762; formula C7H5O3, charge -1; SMILES O=C([O-])c1ccccc1O
Reaction SMILES (left to right): C=C(O[C@H]1C=CC=C(C(=O)[O-])[C@@H]1O)C(=O)N[C@@H](CCC(=O)[O-])C(=O)[O-]>>CC(=O)C(=O)N[C@@H](CCC(=O)[O-])C(=O)[O-].O=C([O-])C1=C(O)C=CC=C1
Status: approved, chemically balanced.
Cross-references: MetaCyc RXN-22684

Literature: PMID:31760159
